Bile Acids and Salts
organism not stated, Comparative Toxicogenomics Database, MeSH D001647

Bile Acids and Salts binds to protein:
- GPBAR1 (PMID 20699090)
- NR1H4 (PMID 15725701)

Bile Acids and Salts results in decreased expression of mRNA:
- CYP7A1 (PMID 20699090)

Bile Acids and Salts results in decreased activity of protein:
- HNF4A (PMID 20699090)

Bile Acids and Salts results in increased activity of protein:
- NR0B2 (PMID 20699090)

Interactions in context:
- ABCB11 protein affects the export of Bile Acids and Salts (PMID 15826951)
- ABCB11 protein affects the transport of Bile Acids and Salts (PMID 15901796)
- CYP27A1 protein results in increased chemical synthesis of Bile Acids and Salts (PMID 12029625)
- [CYP27A1 protein results in increased metabolism of Cholesterol] which results in increased chemical synthesis of Bile Acids and Salts (PMID 18817892)
- CYP39A1 protein results in increased chemical synthesis of Bile Acids and Salts (PMID 20699090)
- [[Bile Acids and Salts results in increased activity of NR0B2 protein] co-treated with [Bile Acids and Salts results in decreased activity of HNF4A protein]] results in decreased expression of CYP7A1 mRNA (PMID 20699090)
- CYP7A1 protein results in increased chemical synthesis of Bile Acids and Salts (PMID 12029625, 12815072, 20699090)
- [CYP7A1 protein results in increased metabolism of Cholesterol] which results in increased chemical synthesis of Bile Acids and Salts (PMID 12700418)
- CYP7B1 protein results in increased chemical synthesis of Bile Acids and Salts (PMID 20699090)
- EGR1 affects the susceptibility to Bile Acids and Salts (PMID 22094456)
- NR1H3 protein affects the chemical synthesis of Bile Acids and Salts (PMID 15725701)
- NR1H4 protein results in decreased chemical synthesis of Bile Acids and Salts (PMID 15725701)
- NR1H4 protein results in decreased susceptibility to Bile Acids and Salts (PMID 15725701)
- NR1H4 protein results in decreased transport of Bile Acids and Salts (PMID 15725701)
- NR1H4 protein results in increased export of Bile Acids and Salts (PMID 15725701)
- NR1I2 protein results in increased metabolism of Bile Acids and Salts (PMID 15725701)
- SLCO1A1 protein results in increased transport of Bile Acids and Salts (PMID 21914718)
- Bile Acids and Salts analog inhibits the reaction [SLCO1B1 protein results in increased uptake of Phalloidine] (PMID 19409403)
- VDR protein results in increased metabolism of Bile Acids and Salts (PMID 15725701)

Effects on cell and tissue processes:
- Bile Acids and Salts analog affects ncRNA metabolic process (PMID 27864543)
